RHEA:71055: L-cysteine(out) + L-methionine(in) = L-cysteine(in) + L-methionine(out)

Left side:
- L-cysteine [L-cysteine zwitterion] (outside): CHEBI:35235; formula C3H7NO2S, charge 0; SMILES [NH3+][C@@H](CS)C(=O)[O-]
- L-methionine [L-methionine zwitterion] (inside): CHEBI:57844; formula C5H11NO2S, charge 0; SMILES CSCC[C@H]([NH3+])C(=O)[O-]
Right side:
- L-cysteine [L-cysteine zwitterion] (inside): CHEBI:35235; formula C3H7NO2S, charge 0; SMILES [NH3+][C@@H](CS)C(=O)[O-]
- L-methionine [L-methionine zwitterion] (outside): CHEBI:57844; formula C5H11NO2S, charge 0; SMILES CSCC[C@H]([NH3+])C(=O)[O-]
Reaction SMILES (left to right): [NH3+][C@@H](CS)C(=O)[O-].CSCC[C@H]([NH3+])C(=O)[O-]>>[NH3+][C@@H](CS)C(=O)[O-].CSCC[C@H]([NH3+])C(=O)[O-]
Status: approved, transport across a membrane, chemically balanced.

Enzymes curated in Swiss-Prot (9 proteins, 5 organisms):
- Homo sapiens (Human): SLC7A5, Large neutral amino acids transporter small subunit 1 (Q01650; experimental; PMID:12117417); SLC7A8, Large neutral amino acids transporter small subunit 2 (Q9UHI5; experimental; PMID:12117417)
- Mus musculus (Mouse): Slc7a8, Large neutral amino acids transporter small subunit 2 (Q9QXW9; by similarity); Slc7a5, Large neutral amino acids transporter small subunit 1 (Q9Z127; by similarity)
- Oryctolagus cuniculus (Rabbit): SLC7A5, Large neutral amino acids transporter small subunit 1 (Q7YQK4; by similarity); SLC7A8, Large neutral amino acids transporter small subunit 2 (Q9N1Q4; by similarity)
- Pongo abelii (Sumatran orangutan) (Pongo pygmaeus abelii): SLC7A8, Large neutral amino acids transporter small subunit 2 (Q5RAE3; by similarity)
- Rattus norvegicus (Rat): Slc7a5, Large neutral amino acids transporter small subunit 1 (Q63016; by similarity); Slc7a8, Large neutral amino acids transporter small subunit 2 (Q9WVR6; by similarity)

Literature: PMID:12117417
